Published model iJS747: Aminosugar metabolism
Organism: Geobacter sulfurreducens PCA
1 reaction and 2 genes.
The model file names no subsystems; reactions are grouped by the subsystem or pathway that their identifiers have in BiGG, VMH, KEGG or MetaCyc, so a group may be only a fragment of its pathway.

- h2o + uacgam <-> acmana + h + udp in the cytoplasm. UDP-N-acetyl-D-glucosamine 2-epimerase (Hydrolysis) (EC 3.2.1.183, 5.1.3.14, 5.1.3.7), encoded by GSU2245 or GSU2243.

Genes: GSU2245, GSU2243